Pyridoxal 5'-phosphate salvage in Bartonella bacilliformis (strain ATCC 35685 / KC583 / Herrer 020/F12,63)

Class: Cofactor metabolism

Sub-pathway: pyridoxal 5'-phosphate from pyridoxamine 5'-phosphate
Step 1 of 1: Pyridoxine/pyridoxamine 5'-phosphate oxidase, gene pdxH (BARBAKC583_0394), UniProt A1URW0, EC 1.4.3.5
  pyridoxamine 5'-phosphate + O2 + H2O = pyridoxal 5'-phosphate + H2O2 + NH4(+) [RHEA:15817]
  pyridoxine 5'-phosphate + O2 = pyridoxal 5'-phosphate + H2O2 [RHEA:15149]
  Cofactors: FMN
  Evidence for the pathway: by sequence model

Sub-pathway: pyridoxal 5'-phosphate from pyridoxine 5'-phosphate
Step 1 of 1: Pyridoxine/pyridoxamine 5'-phosphate oxidase, gene pdxH (BARBAKC583_0394), UniProt A1URW0, EC 1.4.3.5
  pyridoxamine 5'-phosphate + O2 + H2O = pyridoxal 5'-phosphate + H2O2 + NH4(+) [RHEA:15817]
  pyridoxine 5'-phosphate + O2 = pyridoxal 5'-phosphate + H2O2 [RHEA:15149]
  Cofactors: FMN
  Function: Catalyzes the oxidation of either pyridoxine 5'-phosphate (PNP) or pyridoxamine 5'-phosphate (PMP) into pyridoxal 5'-phosphate (PLP).
  Evidence for the pathway: by sequence model
